Organism: Bacteria

## Reactions catalysed
	 3,5,7,9,11,13,15-Heptaoxo-hexadecanoyl-[acp] <=> 7,9,12-Octaketide intermediate 1 + 7,9,12-Octaketide intermediate 2 + 7,9,12-Octaketide intermediate 3
8 Malonyl-CoA + Acyl-carrier protein <=> 3,5,7,9,11,13,15-Heptaoxo-hexadecanoyl-[acp]  + 8 Carbon dioxide + 8 Coenzyme A
18-Carbamoyl-3,5,7,9,11,13,15,17-octaoxooctadecanoyl-[acp]  + NADPH + Hydrogen Ion <=> C-9 Reduced nonaketamide + NADP
8 Malonyl-CoA + Acyl-carrier protein <=> 3,5,7,9,11,13,15,17,19-Nonaoxo-eicosanoyl-[acp]  + 10 Carbon dioxide + 10 Coenzyme A

## Transport
8 Malonyl-CoA [Cytoplasm] => 	 3,5,7,9,11,13,15-Heptaoxo-hexadecanoyl-[acp] [Cytoplasm]; enzyme in Cytoplasm

Enzyme or complex: minimal PKS ketosynthase (KS/KS alpha)  (Act minimal PKS ketosynthase (KS/KS alpha), DES30_1011421, UniProt A0A222VLT8)